Drug: Glyhexamide (USAN/INN)
KEGG drug D04354
Also called: Subose (TN)

## Properties
- Formula: C16H22N2O3S
- Exact mass: 322.1351
- Mol weight: 322.42

## Efficacy
- Antidiabetic

## Class
- Antidiabetic agent
- DG01508  Sulfonylurea receptor agonist
- DG01734  Sulfonylurea
- DG02044  Hypoglycemic agent
- DG01734  Sulfonylurea

## Classification
- Drug groups > Antidiabetic agent > DG01508  Sulfonylurea receptor agonist > DG01734  Sulfonylurea
- Drug groups > Antidiabetic agent > DG02044  Hypoglycemic agent > DG01734  Sulfonylurea

## Cross-references
- CAS: 451-71-8
- PubChem: 47206260
- LigandBox: D04354
- NIKKAJI: J5.752E
